Model showing the non-canonical roles of CDK1, PLK1, and Aurk proteins
Proteins involved in cell division have broad developmental functions. Jessica Benito, et al. Dev Biol. 2025 Nov;527(NA). PMC12715850, F10

We propose that CDK1 affects EMT in the blastula stage potentially by regulating ΔNp63α (H. Chen et al., 2022). PLK1 affects EMT in the blastula stage by regulating ERK (Fig. 9) (J. Wu et al., 2016). During the gastrula stage, CDK1 and PLK1 inhibit apoptosis in PCs (Fig. 8D), potentially by phosphorylation of Cas-9 (Allan and Clarke, 2007) and YBX1 (Li et al., 2023), respectively. Aurk and PLK1 inhibition resulted in significantly decreased pERK (Fig. 9). Aurk may activate PLK1 to impact the ERK signaling pathway (Macůrek et al., 2008). PLK1 can directly lead to activation of ERK signaling (J. Wu et al., 2016), which has been shown to impact gastrulation, skeletogenesis, and PCs development (Fernandez-Serra et al., 2004; Kumano and Foltz, 2003). Dashed arrow indicates a potential interaction. Solid arrows and bars are based on our findings

Text mining of the figure suggests these Homo sapiens genes: CDK1, PLK1, AURKA
